Organism: Homo sapiens

Complexes listed under this subunit:
1. [this subunit] x2 [PDB; PDB:6u6t]
2. IGLON5 x2, [this subunit] x2 [PDB; PDB:6dld]

Subunit: NEGR1